MNXR151204: Cinnamate dioxygenase

Reaction: NADH (MNXM10) + cinnamate (MNXM1371728) + H(+) (MNXM1) + O2 (MNXM735438) = Cis-3-(3-carboxyethenyl)-3,5-cyclohexadiene-1,2-diol (MNXM730951) + NAD(+) (MNXM8)
Mass and charge balanced.
Compounds:
- NADH (MNXM10; chebi:57945), C21H27N7O14P2, charge -2, SMILES NC(=O)C1=CN([C@@H]2O[C@H](COP(=O)([O-])OP(=O)([O-])OC[C@H]3O[C@@H](N4C=NC5=C4N=CN=C5N)[C@H](O)[C@@H]3O)[C@@H](O)[C@H]2O)C=CC1
- cinnamate (MNXM1371728; chebi:23248), C9H7O2, charge -1, SMILES O=C([O-])C=CC1=CC=CC=C1
- H(+) (MNXM1; mnx:PROTON), H, charge 1, SMILES [H+]
- O2 (MNXM735438; chebi:15379), O2, charge 0, SMILES O=O
- Cis-3-(3-carboxyethenyl)-3,5-cyclohexadiene-1,2-diol (MNXM730951; biggM:cenchddd), C9H9O4, charge -1, SMILES O=C([O-])C=CC1=CC=CC(O)C1O
- NAD(+) (MNXM8; chebi:57540), C21H26N7O14P2, charge -1, SMILES NC(=O)C1=CC=C[N+]([C@@H]2O[C@H](COP(=O)([O-])OP(=O)([O-])OC[C@H]3O[C@@H](N4C=NC5=C4N=CN=C5N)[C@H](O)[C@@H]3O)[C@@H](O)[C@H]2O)=C1
EC numbers: 1.14.12.19 (3-phenylpropanoate dioxygenase)

The same reaction in each source database:
- BiGG CINNDO (Cinnamate dioxygenase): Cis-3-(3-carboxyethenyl)-3,5-cyclohexadiene-1,2-diol + Nicotinamide adenine dinucleotide = Trans-Cinnamate + H+ + Nicotinamide adenine dinucleotide - reduced + O2 O2
